Curated chemical-gene interactions, Comparative Toxicogenomics Database
Organism: Homo sapiens

Effects on cell and tissue processes:
- [bisphenol F affects metabolic process] which affects the abundance of the compound, in Colon (PMID 34774955)

Compound: saccharopine (MeSH C100169)
